MNXR131501: beta-glucosidase

Reaction: beta-D-glucose + hydroquinone = hydroquinone O-beta-D-glucopyranoside + H2O
Mass and charge balanced.
Compounds:
- beta-D-glucose (MNXM1364060; chebi:15903), C6H12O6, charge 0, SMILES OC[C@H]1O[C@@H](O)[C@H](O)[C@@H](O)[C@@H]1O
- hydroquinone (MNXM376; chebi:17594), C6H6O2, charge 0, SMILES OC1=CC=C(O)C=C1
- hydroquinone O-beta-D-glucopyranoside (MNXM1371473; chebi:18305), C12H16O7, charge 0, SMILES OC[C@H]1O[C@@H](OC2=CC=C(O)C=C2)[C@H](O)[C@@H](O)[C@@H]1O
- H2O (WATER; mnx:WATER), H2O, charge 0, SMILES [H]O[H]
EC numbers: 3.2.1.21 (beta-glucosidase)

The same reaction in each source database:
- SABIO-RK 12771: H2O + Arbutin = beta-D-Glucose + Hydroquinone
